GRB7
Type: protein
Organism: Homo sapiens
Identifier: Q14451
Protein name: Growth factor receptor-bound protein 7

Curated causal relations that act on it:
INSR (Insulin receptor) up-regulates GRB7 by binding.
  Evidence (PMID 10803466; Homo sapiens): Insulin induces the ir-grb7 interaction in cells expressing physiological levels of the proteins, suggesting that grb7 is implicated in insulin signaling.

KIT (Mast/stem cell growth factor receptor Kit) up-regulates the activity of GRB7 by binding; regulator modified by phosphorylation:Tyr936.
  Evidence (PMID 10377264; Homo sapiens, HeLa cell): We furthermore demonstrate that the adapter protein Grb2 is a specific binding partner for both phosphorylated Tyr-703 and phosphorylated Tyr-936, whereas the adapter protein Grb7 binds selectively to phosphorylated Tyr-936.

RET (Proto-oncogene tyrosine-protein kinase receptor Ret) up-regulates GRB7 by binding.
  Evidence (PMID 8631863; Homo sapiens): Grb7 and grb10, likely relay signals emanating from ret to other, as yet, unidentified targets within the cell

PTPN11 (Tyrosine-protein phosphatase non-receptor type 11) up-regulates the activity of GRB7 by dephosphorylation.
  Evidence (PMID 20142421; Homo sapiens): Dephosphorylation of Grb7 was blocked by the SHP inhibitor NSC-87877 (Zhan et al., 2009), supporting the specificity of SHP-2 in dephosphorylating Grb7. Nuclear SHP-2 mediates the formation of an EGF induced complex of Grb7, HuR, and CRM1. Using the κ–opioid receptor (OR [KOR]) as a model, we demonstrate that EGF activates nuclear SHP-2 (Src homology region 2–containing tyrosine phosphatase), which dephosphorylates Grb7 in the nucleus.

MAPK8 (Mitogen-activated protein kinase 8) destabilizes GRB7 by phosphorylation at Ser194 (KYELFKSsPHSLFPE).
  Evidence (PMID 27658202; Homo sapiens, A-431 cell): Our data show that phosphorylation of Grb7 protein on the Ser194-Pro motif by c-Jun N-terminal kinase facilitates its binding with the WW domain of Pin1. Subsequently, Grb7 is degraded by the ubiquitin- and proteasome-dependent proteolytic pathway. I